Pathway figure: Insulin signaling regulates neuronal function
Paper: The Relevance of Insulin Action in the Dopaminergic System. Francesca Fiory, et al. Front Neurosci. 2019;13:868. PMC6706784, F1

Caption: Insulin signaling regulates neuronal function. Insulin binding to its receptor, through the intracellular substrates IRSs, leads to activation of PI3-K pathway which, in turn, inhibits GSK3, mTORC1 and IDE, reducing alpha-synuclein aggregation, and enhances cell survival. In addition, insulin-induced PI3K activation stimulates dopamine synthesis and turnover and mitochondrial biogenesis. This figure includes experimental results obtained in cell cultures and partially confirmed in rodent and human brain.
